EC 2.8.1.7: cysteine desulfurase (BRENDA) (part 5 of 5)

KM (mM):
- 0.11 L-cysteine in 50 mM Tris-HCl (pH 8.0), 10 mM MgCl2, 5 mM dithiothreitol, at 25°C; Acidithiobacillus ferrooxidans [WU 2008]
- 0.152 L-cysteine absence of Anabaena sulfur acceptor E, pH 7.4, temperature not specified in the publication; Nostoc sp. PCC 7120 = FACHB-418 [Banerjee 2017]
- 0.187 L-cysteine presence of Anabaena sulfur acceptor E, pH 7.4, temperature not specified in the publication; Nostoc sp. PCC 7120 = FACHB-418 [Banerjee 2017]

Organism:
- strain ATCC 23270; Acidithiobacillus ferrooxidans [WU 2008]

Specific activity (µmol/min/mg):
- 0.0224 crude extract, at 25°C; Acidithiobacillus ferrooxidans [WU 2008]
- 0.148 enzyme after purification, at 25°C; Acidithiobacillus ferrooxidans [WU 2008]

Temperature Stability [°C]:
- 40 55 the enzyme is relatively stable at 40°C with 67% loss of activity, and unstable at temperatures above 55°C; Acidithiobacillus ferrooxidans [WU 2008]

pH Optimum:
- 8 8.5; Acidithiobacillus ferrooxidans [WU 2008]

pH Range:
- 7 9; Acidithiobacillus ferrooxidans [WU 2008]

kcat (1/s):
- 0.136 L-cysteine absence of Anabaena sulfur acceptor E, pH 7.4, temperature not specified in the publication; Nostoc sp. PCC 7120 = FACHB-418 [Banerjee 2017]
- 1.427 L-cysteine presence of Anabaena sulfur acceptor E, pH 7.4, temperature not specified in the publication; Nostoc sp. PCC 7120 = FACHB-418 [Banerjee 2017]

References:
[WU 2008] WU, A.; ZHANG, Y.; ZHENG, C.; DAI, Y.; LIU, Y.; ZENG, J.; GU, G.; LIU, J. Purification and enzymatic characteristics of cysteine desulfurase, IscS, in Acidithiobacillus ferrooxidans ATCC 23270 (2008), Trans. Nonferrous Met. Soc. China, 18, 1450-1457.
[Banerjee 2017] Banerjee, M.; Chakravarty, D.; Ballal, A. Molecular basis of function and the unusual antioxidant activity of a cyanobacterial cysteine desulfurase (2017), Biochem. J., 474, 2435-2447 .